Zeatin biosynthesis

ModelSEED model template for human. Each reaction is followed by the functional roles that bring it into a model.

AMP + DMAPP <=> PPi + Isopentenyl-AMP (rxn02836; conditional)
H2O + Isopentenyl-AMP <=> Phosphate + Isopentenyl adenosine (rxn07858; gapfilling)
H2O + Isopentenyl adenosine <=> D-Ribose + N6-Dimethylallyladenine (rxn07861; gapfilling)
S-Adenosyl-L-methionine + N6-Dimethylallyladenine <=> 5-Methylthioadenosine + Discadenine (rxn02645; conditional)
ATP + H+ + DMAPP <=> PPi + Isopentenyl-ATP (rxn07841; conditional)
H2O + Isopentenyl-ATP <=> Phosphate + H+ + Isopentenyl-ADP (rxn07850; gapfilling)
H2O + Isopentenyl-ADP <=> Phosphate + 2 H+ + Isopentenyl-AMP (rxn07851; gapfilling)
ADP + H+ + DMAPP <=> PPi + Isopentenyl-ADP (rxn07842; conditional)
H2O + Isopentenyl adenosine <=> N6-Dimethylallyladenine + beta-D-Ribofuranose (rxn15717; gapfilling)